Occurrence, Cytoplasmic vacuolization (Renal tubule) leads to Decreased, Renal ability to dilute urine
Key event relationship 820, AOP-Wiki
Upstream event: Occurrence, Cytoplasmic vacuolization (Renal tubule)
Downstream event: Decreased, Renal ability to dilute urine

Taxa (evidence): Sprague-Dawley, human

Part of:
- Kidney dysfunction by decreased thyroid hormone (AOP 128)